Reaction: maltoheptaose (MNXM1092276) + D-glucose (MNXM1364061) = 2 alpha-maltotetraose (MNXM1104617)
Mass and charge balanced.
Compounds:
- maltoheptaose (MNXM1092276; chebi:62010), C42H72O36, charge 0, SMILES O=C[C@H](O)[C@@H](O)[C@H](O[C@H]1O[C@H](CO)[C@@H](O[C@H]2O[C@H](CO)[C@@H](O[C@H]3O[C@H](CO)[C@@H](O[C@H]4O[C@H](CO)[C@@H](O[C@H]5O[C@H](CO)[C@@H](O[C@H]6O[C@H](CO)[C@@H](O)[C@H](O)[C@H]6O)[C@H](O)[C@H]5O)[C@H](O)[C@H]4O)[C@H](O)[C@H]3O)[C@H](O)[C@H]2O)[C@H](O)[C@H]1O)[C@H](O)CO
- D-glucose (MNXM1364061; chebi:4167), C6H12O6, charge 0, SMILES OC[C@H]1OC(O)[C@H](O)[C@@H](O)[C@@H]1O
- alpha-maltotetraose (MNXM1104617; chebi:61988), C24H42O21, charge 0, SMILES OC[C@H]1O[C@H](O[C@H]2[C@H](O)[C@@H](O)[C@@H](O[C@H]3[C@H](O)[C@@H](O)[C@@H](O[C@H]4[C@H](O)[C@@H](O)[C@@H](O)O[C@@H]4CO)O[C@@H]3CO)O[C@@H]2CO)[C@H](O)[C@@H](O)[C@@H]1O

The same reaction in each source database:
- SABIO-RK: 2 Maltotetraose = D-Glucose + Maltoheptaose

Names: 4-alpha-glucanotransferase
EC numbers: 2.4.1.25 (4-alpha-glucanotransferase)
Source identifiers: SABIO-RK 11564
MetaNetX MNXR130599
